Candidate Caenorhabditis elegans genes, from OCR of the figure and alias matching: odr-3, gpc-1, ocr-2, osm-9

Caption: Model for NaCl detection and its plasticity in C. elegans. NaCl is detected by the ASE sensory neurons (green arrows), probably using cGMP/Ca2+signalling and an unknown signalling pathway. Attraction is antagonised by avoidance mediated by the ASH neurons (red arrows), using ODR-3, OSM-9, OCR2 and the inhibitor GRK-2. We propose that, upon prolonged exposure to attractive NaCl concentrations, an ASE-derived signal sensitises the ASH, ADL, ASI and ADF neurons, resulting in avoidance of normally attractive NaCl concentrations. We have shown that the ADF neurons use ODR-3, and the ASI neurons, a second pathway in the ASH neurons and probably the ADL neurons use GPC-1. Integration of these signals ultimately leads to the behavioural response of the animal.
Paper: Antagonistic sensory cues generate gustatory plasticity in Caenorhabditis elegans. Renate K Hukema, et al. EMBO J. 2006 Jan 25;25(2):312-322. PMC1383522, F7
Pathway figure: Model for NaCl detection and its plasticity in C
